ModelSEED biochemistry: compounds

N-propargylglycine (cpd26458): formula C5H7NO2, charge 0, mass 113.0; SMILES C#CC[NH2+]CC(=O)[O-]; InChIKey XSJLQGMTIHCDSS-UHFFFAOYSA-N; synonyms PPG; MetaCyc CPD0-2281
inner core oligosaccharide lipid A (E coli) (cpd26459): formula C145H251N2O74P4, charge -11, mass 3338.0; SMILES CCCCCCCCCCCCCC(=O)O[C@H](CCCCCCCCCCC)CC(=O)O[C@@H]1[C@@H](NC(=O)C[C@@H](CCCCCCCCCCC)OC(=O)CCCCCCCCCCC)[C@H](OC[C@H]2O[C@H](OP(=O)([O-])[O-])[C@H](NC(=O)C[C@H](O)CCCCCCCCCCC)[C@@H](OC(=O)C[C@H](O)CCCCCCCCCCC)[C@@H]2O)O[C@H](CO[C@]2(C(=O)[O-])C[C@@H](O[C@]3(C(=O)[O-])C[C@@H](O[C@]4(C(=O)[O-])C[C@@H](O)[C@@H](O[C@@H]5O[C@@H](C)[C@H](O)[C@@H](O)[C@H]5O)[C@@H]([C@H](O)CO)O4)[C@@H](O)[C@@H]([C@H](O)CO)O3)[C@@H](O[C@H]3O[C@H]([C@H](O)CO)[C@@H](OP(=O)([O-])[O-])[C@H](O[C@@H]4O[C@H]([C@H](O)CO[C@H]5O[C@H]([C@@H](O)CO)[C@@H](O)[C@H](O)[C@@H]5O)[C@@H](OP(=O)([O-])[O-])[C@H](O)[C@@H]4O)[C@@H]3O)[C@@H]([C@H](O)CO)O2)[C@H]1OP(=O)([O-])[O-]; InChIKey VGNYIXGNBZALFJ-KBFCOCJBSA-C; synonyms inner core oligosaccharide-lipid A with Kdo(III) and L-rhamnose (E. coli); MetaCyc CPD0-2295
iodonium diphenyl chloride (cpd26460): formula C12H8I, charge 1, mass 279.0; SMILES c1ccc2c(c1)[I+]c1ccccc1-2; InChIKey QFXKXRXFBRLLPQ-UHFFFAOYSA-N; synonyms (1,1'-biphenyl)-2,2'-diyliodonium; 2,2'-biphenylyleneiodonium; dibenziodolium; diphenyleneiodonium; MetaCyc CPD-19571, CPD0-2301
3-carboxybenzaldehyde (cpd26461): formula C8H5O3, charge -1, mass 150.0; SMILES O=Cc1cccc(C(=O)[O-])c1; InChIKey UHDNUPHSDMOGCR-UHFFFAOYSA-M; MetaCyc CPD0-2303
casuarine (cpd26462): formula C8H15NO5, charge 0, mass 205.0; SMILES OC[C@@H]1[C@@H](O)[C@H](O)[C@H]2[C@H](O)[C@@H](O)CN21; InChIKey AXTGOJVKRHFYBT-XAZAIFFQSA-N; MetaCyc CPD0-2306
2,3-dihydroxybenzohydroxamoyl adenylate (cpd26464): formula C17H17N6O10P, charge -2, mass 498.0; SMILES Nc1ncnc2c1ncn2[C@@H]1O[C@H](COP(=O)([O-])O[N-]C(=O)c2cccc(O)c2O)[C@@H](O)[C@H]1O; InChIKey VDCSWXQVVFSCOD-DMEFTLKTSA-L; MetaCyc CPD0-2332
2,3-dimethyl-1,4-naphthoquinone (cpd26465): formula C12H10O2, charge 0, mass 186.0; SMILES CC1=C(C)C(=O)c2ccccc2C1=O; InChIKey LGFDNUSAWCHVJN-UHFFFAOYSA-N; MetaCyc CPD0-2337
EII (cpd26466): synonyms EIICBGlc; MetaCyc CPD0-2342; reaction: EII + PD01896 <=> CPLX0-8059 (rxn28754)
adeninylpentylcobalamin (cpd26467): formula C72H104CoN18O14P, charge 1, mass 1534.0; SMILES C/C1=C2/[N]3[Co+]([CH2]CCCCn4cnc5c(N)ncnc54)<-[n]4cn([C@H]5O[C@H](CO)[C@@H](OP(=O)(O)O[C@H](C)CNC(=O)CC[C@]2(C)[C@@H](CC(N)=O)[C@@H]3[C@]2(C)N=C(/C(C)=C3\N=C(/C=C6\N=C1[C@@H](CCC(N)=O)C6(C)C)[C@@H](CCC(N)=O)[C@]3(C)CC(N)=O)[C@@H](CCC(N)=O)[C@]2(C)CC(N)=O)[C@H]5O)c1cc(C)c(C)cc14; InChIKey PQKQLAHKYMLJLC-WZHZPDAFSA-O; MetaCyc CPD0-2347
dioctylamine (cpd26473): formula C16H36N, charge 1, mass 241.0; SMILES CCCCCCCC[NH2+]CCCCCCCC; InChIKey LAWOZCWGWDVVSG-UHFFFAOYSA-O; MetaCyc CPD0-2355
La3+ (cpd26474): formula La, charge 3, mass 138.905; SMILES [La+3]; InChIKey CZMAIROVPAYCMU-UHFFFAOYSA-N; synonyms lanthanum(3+); lanthanum(3+) ion; lanthanum(III); lanthanum(III) cation; MetaCyc CPD0-2356
6-phosphonouridine 5'-monophosphate (cpd26475): formula C9H11N2O12P2, charge -3, mass 404.0; SMILES O=c1cc(P(=O)([O-])O)n([C@@H]2O[C@H](COP(=O)([O-])[O-])[C@@H](O)[C@H]2O)c(=O)[nH]1; InChIKey UOHNQAKDCVUDFE-YXZULKJRSA-K; MetaCyc CPD0-2358
dihydrooxonate (cpd26476): formula C4H3N3O4, charge -2, mass 159.0; SMILES O=C1[N-]C(=O)NC(C(=O)[O-])N1; InChIKey IERGEQSWHZCWIS-UHFFFAOYSA-L; MetaCyc CPD0-2359
linoleic acid peroxide (cpd26477): MetaCyc CPD0-2361
A-aminopropionaldehyde (cpd26478): formula C3H8NO, charge 1; SMILES CC([NH3+])C=O; InChIKey QPMCUNAXNMSGTK-UHFFFAOYSA-O; synonyms 2-aminopropanal; 2-aminopropionaldehyde; MetaCyc CPD0-2368
4-hydroxy-L-allo-threonine (cpd26479): formula C4H9NO4, charge 0, mass 135.0; SMILES [NH3+][C@H](C(=O)[O-])[C@@H](O)CO; InChIKey JBNUARFQOCGDRK-HRFVKAFMSA-N; MetaCyc CPD0-2375
(GspS)2 (cpd26480): formula C34H70N12O10S2, charge 4, mass 866.0; SMILES [NH3+]CCC[NH2+]CCCCNC(=O)CNC(=O)[C@H](CSSC[C@H](NC(=O)CC[C@H]([NH3+])C(=O)[O-])C(=O)NCC(=O)NCCCC[NH2+]CCC[NH3+])NC(=O)CC[C@H]([NH3+])C(=O)[O-]; InChIKey QYJVMWUHVCQMKP-CQJMVLFOSA-R; synonyms glutathionylspermidine disulfide; MetaCyc CPD0-2379
methylated tellurite (cpd26481): formula CH3O3Te, charge -1, mass 194.0; SMILES C[Te](=O)(=O)[O-]; InChIKey DPPANEFZFQYGIG-UHFFFAOYSA-M; synonyms methanetellurite; methanetelluronate; MetaCyc CPD0-2381; ChEBI 71624; reaction: S-Adenosyl-L-methionine + TeO2 <=> S-Adenosyl-homocysteine + methylated tellurite (rxn26439)
6-chloropurine (cpd26482): formula C5H3ClN4, charge 0, mass 154.0; SMILES Clc1ncnc2[nH]cnc12; InChIKey ZKBQDFAWXLTYKS-UHFFFAOYSA-N; MetaCyc CPD0-2383
ferrous sulfate (cpd26483): synonyms iron sulfate; iron(II) sulfate; MetaCyc CPD0-2386
magnesium sulfate heptahydrate (cpd26484): synonyms Epsom salt; MgSO4(H2O)7; MgSO4*7H2O; MetaCyc CPD0-2387
disodium phosphate heptahydrate (cpd26485): synonyms disodium hydrogenphosphate heptahydrate; sodium phosphate dibasic heptahydrate; MetaCyc CPD0-2389
ZnSO4 (cpd26486): synonyms zinc sulfate; MetaCyc CPD0-2393
MnCl2 (cpd26487): synonyms manganese chloride; MetaCyc CPD0-2394
ammonium molybdate (cpd26488): synonyms ammonium orthomolybdate; MetaCyc CPD0-2398
Tricine (cpd26489): formula C6H13NO5, charge 0, mass 179.0; SMILES O=C([O-])C[NH2+]C(CO)(CO)CO; InChIKey SEQKRHFRPICQDD-UHFFFAOYSA-N; synonyms N-tris(hydroxymethyl)methylglycine; MetaCyc CPD0-2399
7-methyl-preQ0 (cpd26490): formula C8H12N5O, charge 1, mass 193.0; SMILES Cn1cc(C[NH3+])c2c(=O)[nH]c(N)nc21; InChIKey MOSQDWZPJSRFSA-UHFFFAOYSA-O; MetaCyc CPD0-2400
p-nitrophenyl butyrate (cpd26491): formula C10H11NO4, charge 0, mass 209.0; SMILES CCCC(=O)Oc1ccc([N+](=O)[O-])cc1; InChIKey DVDUMIQZEUTAGK-UHFFFAOYSA-N; synonyms 4-nitrophenyl butanoate; p-nitrophenyl butanoate; pNP-butyrate; MetaCyc CPD0-2413; reaction: H2O + p-nitrophenyl butyrate => H+ + Butyrate + PNP (rxn60239)
1-hydroxybutanone (cpd26492): formula C4H8O2, charge 0, mass 88.0; SMILES CCC(=O)CO; InChIKey GFAZHVHNLUBROE-UHFFFAOYSA-N; synonyms 1-hydroxy-2-butanone; 1-hydroxybutan-2-one; 2-oxobutanol; FEMA 3173; FEMA No. 3173; ethyl hydroxymethyl ketone; hydroxybutanone; MetaCyc CPD0-2414; ChEBI 88390; reaction: NADH + O2 + H+ + MEK => H2O + NAD + 1-hydroxybutanone (rxn45598)
calcium nitrate tetrahydrate (cpd26494): MetaCyc CPD0-2419
sodium acetate (cpd26496): formula ClNa, charge 0, mass 82.034; SMILES [Cl-].[Na+]; InChIKey FAPWRFPIFSIZLT-UHFFFAOYSA-M; MetaCyc CPD0-2422
monoammonium dihydrogen phosphate (cpd26497): synonyms ammonium dihydrogen phosphate; MetaCyc CPD0-2427
2,2',2''-Nitrilotriethanol hydrochloride (cpd26498): formula C6H16ClNO3, charge 0, mass 185.65001; SMILES OCC[NH+](CCO)CCO.[Cl-]; InChIKey HHLJUSLZGFYWKW-UHFFFAOYSA-N; synonyms 2,2',2''-Nitrilotrisethanol hydrochloride; TEA-Hydrochloride; Tris(2-hydroxyethyl)amine hydrochloride; triethanolamine HCI; MetaCyc CPD0-2430
dipotassium phosphate (cpd26501): synonyms K2HPO4; dipotassium hydrogen phosphate; MetaCyc CPD0-2433
sodium citrate trihydrate (cpd26502): MetaCyc CPD0-2434
cycloamylose (cpd26503): MetaCyc CPD0-2435
phosphonocytosine (cpd26504): formula C3H4N2O3P, charge -1, mass 148.0; SMILES O=C1NC=CP(=O)([O-])N1; InChIKey MMIJDRVRZBDRJA-UHFFFAOYSA-M; MetaCyc CPD0-2458
importal (cpd26505): formula C12H24O11, charge 0, mass 344.0; SMILES OC[C@@H](O)[C@@H](O[C@@H]1O[C@H](CO)[C@H](O)[C@H](O)[C@H]1O)[C@H](O)[C@@H](O)CO; InChIKey VQHSOMBJVWLPSR-JVCRWLNRSA-N; synonyms D-lactitol; beta-D-galactopyranosyl-(1->4)-D-glucitol; MetaCyc CPD0-2460
(S)-4-amino-4,5-dihydro-2-furancarboxylate (cpd26507): formula C5H7NO3, charge 0, mass 129.0; SMILES [NH3+][C@@H]1C=C(C(=O)[O-])OC1; InChIKey VFERKVPEPDAXQV-GSVOUGTGSA-N; synonyms (S)-4-amino-4,5-dihydro-2-furancarboxylic acid; S-ADFA; MetaCyc CPD0-2462
TpGc (cpd26509): formula C21H23N7O6, charge 0, mass 469.0; SMILES Nc1nc2c(ncn2[C@@H]2O[C@H](COC(=O)NCCc3c[nH]c4ccccc34)[C@@H](O)[C@H]2O)c(=O)[nH]1; InChIKey WKHCFGWBMMFLHU-NVQRDWNXSA-N; synonyms tryptamine guanosine carbamate; MetaCyc CPD0-2464
3,4-dihydroxypent-3-en-2-one-5-phosphate (cpd26510): formula C5H7O7P, charge -2, mass 212.0; SMILES CC(=O)/C(O)=C(\O)COP(=O)([O-])[O-]; InChIKey GCSBDMYNTBWBDK-SNAWJCMRSA-L; synonyms 3,4-dihydroxypent-3-en-2-one 5-phosphate; MetaCyc CPD0-2466
CPD0-2471 (cpd26513): formula C10H13N2O7R, charge -2; SMILES *[NH2+][C@@H](CCC(=O)[O-])C(=O)N[C@@H](CCC(=O)[O-])C(=O)[O-]; synonyms a [protein] C-terminal alpha-L-glutamate-alpha-L-glutamate; a [protein] alpha-L-glu-alpha-L-glu; MetaCyc CPD0-2471; reaction: ATP + L-Glutamate + alpha-N-Peptidyl-LGlutamate <=> ADP + Phosphate + H+ + CPD0-2471 (rxn26453)
methyl-2,3-dihydroxyphenylpropionate (cpd26515): formula C10H12O4, charge 0, mass 196.0; SMILES COC(=O)CCc1cccc(O)c1O; InChIKey KNMXKRHFQAZHRI-UHFFFAOYSA-N; synonyms methyl-2,3-dihydroxyphenylpropanoate; MetaCyc CPD0-2475
3-phenylethylcatechol (cpd26516): formula C14H14O2, charge 0, mass 214.0; SMILES Oc1cccc(CCc2ccccc2)c1O; InChIKey CARAGGJGMNFWBG-UHFFFAOYSA-N; MetaCyc CPD0-2476
2-hydroxy-3-nitropropionate (cpd26523): formula C3H4NO5, charge -1; SMILES O=C([O-])C(O)C[N+](=O)[O-]; InChIKey XUBFCGLROXDUOV-UHFFFAOYSA-M; MetaCyc CPD0-2489
5-bromo-4-chloro-3-indolyl beta-galactoside (cpd26524): formula C14H15BrClNO6, charge 0; SMILES OCC1O[C@@H](Oc2c[nH]c3ccc(Br)c(Cl)c23)[C@@H](O)C(O)[C@H]1O; InChIKey OPIFSICVWOWJMJ-QRZKCFAKSA-N; synonyms X-gal; MetaCyc CPD0-2491
2-hydroxydeoxyadenosine 5'-monophosphate (cpd26525): formula C10H12N5O7P, charge -2; SMILES Nc1[nH]c(=O)nc2c1ncn2C1CC(O)C(COP(=O)([O-])[O-])O1; InChIKey GEQDRKVFKBSPSW-UHFFFAOYSA-L; MetaCyc CPD0-2492; reaction: H2O + 2-Hydroxy-dATP => PPi + H+ + 2-hydroxydeoxyadenosine 5'-monophosphate (rxn26469)
5'-O-[N-(L-Aspartyl)sulfamoyl]adenosine (cpd26529): formula C14H17N7O9S, charge -2, mass 461.0; SMILES Nc1ncnc2c1[n-]c[n+]2[C@@H]1O[C@H](COS(=O)(=O)[N-]C(=O)[C@@H](N)CC(=O)[O-])[C@@H](O)[C@H]1O; InChIKey KTRGZECBMWZBNK-UFIIOMENSA-L; MetaCyc CPD0-914
L-aspartol adenylate (cpd26530): formula C14H18N6O10P, charge -1, mass 448.0; SMILES Nc1ncnc2c1ncn2[C@@H]1O[C@H](COP(=O)([O-])OC(=O)[C@@H]([NH3+])CC(=O)[O-])[C@@H](O)[C@H]1O; InChIKey QPBSGQWTJLPZNF-VWJPMABRSA-M; synonyms (L-aspartyl)adenylate; L-aspartyl-adenylate; MetaCyc CPD0-915; reaction: ATP + L-Aspartate + H+ <=> PPi + L-aspartol adenylate (rxn48320)
aspartyl-phosphonate-adenosine (cpd26531): formula C15H20N6O9P, charge -1, mass 460.0; SMILES Nc1ncnc2c1ncn2[C@@H]1O[C@H](COP(=O)([O-])CC(=O)[C@@H]([NH3+])CC(=O)[O-])[C@@H](O)[C@H]1O; InChIKey KMYVNAQFBILXBR-WXGITVOHSA-M; MetaCyc CPD0-916
L-histidine hydroxamate (cpd26532): formula C6H11N4O2, charge 1, mass 170.0; SMILES [NH3+][C@H](CC1=NCN=C1)C(=O)NO; InChIKey RCIFJSWDJGTKKQ-RXMQYKEDSA-O; MetaCyc CPD0-918
IDP-ribose (cpd26533): formula C15H20N4O15P2, charge -2, mass 560.0; SMILES O=c1[nH]cnc2c1[n-]c[n+]2[C@@H]1O[C@H](COP(=O)([O-])OP(=O)([O-])OC[C@H]2O[C@@H](O)[C@H](O)[C@@H]2O)[C@@H](O)[C@H]1O; InChIKey NNJOTDVEZHVDMQ-KEOHHSTQSA-L; MetaCyc CPD0-919
3-fluorotyrosine (cpd26536): formula C9H10FNO3, charge 0, mass 199.0; SMILES [NH3+][C@@H](Cc1ccc(O)c(F)c1)C(=O)[O-]; InChIKey VIIAUOZUUGXERI-ZETCQYMHSA-N; synonyms 3-fluoro-L-tyrosine; MetaCyc CPD0-923
5-hydroxy-2-(3-DL-alanyl)-pyridine (cpd26537): formula C7H8N2O3, charge 0; SMILES [NH3+]C(C(=O)[O-])c1ccc(O)cn1; InChIKey KKLXYYOAHZVZNI-UHFFFAOYSA-N; synonyms HPA; MetaCyc CPD0-925
KDOIII-lipopolysaccharide (cpd26546): synonyms alpha-Kdo-(2->4)-alpha-Kdo-(2->4)--alpha-Kdo-(2->6)-Lipid A; MetaCyc CPD0-942; reaction: CMP-KDO + Lipopolysaccharides <=> CMP + KDOIII-lipopolysaccharide (rxn26119)
CPD0-944 (cpd26547): formula C6H11O5R, charge 0; SMILES *O[C@H]1O[C@@H](C)[C@H](O)[C@@H](O)[C@H]1O; synonyms a rhamnosyl lipopolysaccharide; MetaCyc CPD0-944; reaction: dTDP-rhamnose + Lipopolysaccharides <=> dTDP + CPD0-944 (rxn26121)
2,3-dihydroxy-5-methyl-1,4-benzoquinone (cpd26548): formula C7H5O4, charge -1, mass 154.0; SMILES CC1=CC(=O)C(O)=C([O-])C1=O; InChIKey DUPLFIFGNDSGBB-UHFFFAOYSA-M; MetaCyc CPD0-955